POLR3H (Homo sapiens): relations recorded in Comparative Toxicogenomics Database
Gene-to-gene relations here were derived automatically, often by joining two papers through a shared chemical. They need not mean that one gene acts on the other.

POLR3H has its expression controlled by INS [PMID 28628672].
POLR3H is affected by (-)-epigallocatechin 3-gallate [PMID 22079256]; 17beta-estradiol [PMID 31614463]; 2-methylcholine [PMID 21179406]; 3-isobutyl-1-methyl-7H-xanthine [PMID 28628672]; 4,4'-sulfonyldiphenol [PMID 28628672]; Lactic Acid [PMID 30851411]; N(alpha)-methyl-L-tryptophan [PMID 31054353]; Silver [PMID 26551752]; acrolein [PMID 32699268]; acrylamide [PMID 32763439]; alpha-pinene [PMID 32699268]; bortezomib [PMID 20977926]; carbamazepine [PMID 25979313]; dexamethasone [PMID 28628672]; doxorubicin [PMID 29803840]; ethyl methanesulfonate [PMID 23649840]; hydrogen peroxide [PMID 18951874]; indometacin [PMID 28628672]; iron dichloride [PMID 35984750]; methyl methanesulfonate [PMID 23649840]; ozone [PMID 32699268]; perfluorohexanesulfonic acid [PMID 25812627]; perfluorononanoic acid [PMID 25812627]; perfluorooctane-1-sulfonic acid [PMID 25812627]; perfluorooctanoic acid [PMID 25812627, 36326898].
POLR3H is affected by potassium chromate [PMID 22079256]; silicon dioxide [PMID 25895662]; thapsigargin [PMID 22378314]; theophylline [PMID 18951874]; tunicamycin [PMID 22378314]; valproic acid [PMID 17963808, 23179753, 24935251, 25979313]; volatile organic compound [PMID 32699268].